A compound

Properties:
* Formula: C10H16N2O3S
* Exact mass: 244.0882
* Mol weight: 244.31

Reactions:
* this compound <=> C20822 (R10753)

Pathways:
* Carbapenem biosynthesis (map00332)
* Biosynthesis of secondary metabolites (map01110)

The compound described above: C20818
KEGG compound C20818
Also called: Carbapenem biosynthesis intermediate 2

Cross-references:
* PubChem: 254741284
